Diseases of Cellular Senescence

Organism: Homo sapiens
Source: Reactome R-HSA-9630747

Cellular senescence plays an important role in normal aging, as well as in age-related diseases. Impaired cellular senescence contributes to malignant transformation and cancer development. Presence of an excessive number of senescent cells that are not cleared by the immune system, however, promotes tissue inflammation and creates a microenvironment suitable for growth of neighboring malignant cells. Besides cancer, senescence is also involved in atherosclerosis, osteoarthritis and diabetes (Childs et al. 2015, He and Sharpless 2017).
Evasion of oncogene-induced senescence, at least in cell culture, can occur due to loss-of-function (LOF) mutation in the CDKN2A gene product p16INK4A that acts as a cyclin-dependent kinase inhibitor (reviewed in Sharpless and Sherr 2015). LOF mutations in the CDKN2A gene that affect its other protein product, p14ARF, involved in stabilization of TP53 protein (p53), can contribute to evasion of oncogene-induced senescence (reviewed in Fontana et al. 2019).
LOF mutations in p16INK4A and p14ARF also contribute to evasion of oxidative stress-induced senescence (reviewed in Sharpless and Sherr 2015, and Fontana et al. 2019, respectively).
References, PMID: 26646499, 26105537, 28575665

Part of: Diseases of cellular response to stress
Child pathways:
- Evasion of Oncogene Induced Senescence Due to p14ARF Defects
- Evasion of Oxidative Stress Induced Senescence Due to p14ARF Defects
- Evasion of Oxidative Stress Induced Senescence Due to p16INK4A Defects
- Evasion of Oncogene Induced Senescence Due to p16INK4A Defects

Members (sub-pathways included) (3): CDK4, CDK6, CDKN2A